# PCGF5-RING1B complex

Organism: Homo sapiens
Source: CORUM
Purification: coimmunoprecipitation; chromatography technology
Reference: PMID 26151332

Subunits (2):
- PCGF5 (polycomb group ring finger 5): Polycomb group RING finger protein 5
- RNF2 (ring finger protein 2): E3 ubiquitin-protein ligase RING2

Synonyms: PCGF5-RNF2 complex
Functions: protein ubiquitination
